Candidate Homo sapiens genes, from OCR of the figure and alias matching: NFIL3, ETS1, MEF2A, NFATC2, FOS, JUNB, ATF3, WT1, FOXA2, MYOG, CEBPB, MYC, NFKB1, RELA, GATA2, JUN, HIF1A, TCF20, MAFK, TBP, KDM1A, E2F1, SP1, IKZF1, TP53, FOXO3, ATF2, E2F4, HCFC1, RUNX1, NOTCH1, CXCL1, JAK1, EGLN1, OPTN, PML, HTT, ADD2, FOXO4, ZNF202, MMP3, LOX, BCL2A1, SOD1, RBL2, PRKCD, CDKN2A, ARRB1, MAPK14, BRAF, SRPK2, ATR, BAD, MAPK3, MARCKSL1, ATM, CDK1, TOP1, KIFC1, HDAC1, AURKA, CAMK2A, GAP43, CDK4, PDK4, EFHD2, PAICS, STMN1, PLK1, MAPKAPK2, IRS1, MARCKS, BCL3, KPNA2, PTPN2, ARID1A, MCM2, AURKB, GSK3B, GFPT1

Caption: Mapping of the multi-omics MAPK/OIS/SASP axis in pLGG cells. a Dotplot depicting the degree of correlation between factors identified in the MEFISTO model. b Bar graph depicting the total variance explained per omics layer (=view). c Depiction of the variance decomposition per factor. The graph shows how much variance is explained by which omics layer, for each factor. d Dissection of the factors identified as related to the waves 1, 3, and 4. e Protein–protein interaction network of the transcription factors identified by TFEA as being involved in the regulation of the genes from wave 3 and 4. Blue nodes are downregulated upon MAPKi, red nodes are upregulated upon MAPKi. f Senescence signaling pathway involving all molecules upregulated in OIS and under the control of the MAPK pathway in the senescent DKFZ-BT66. g Senescence-related signaling pathways involving all molecules downregulated in OIS and under the control of the MAPK pathway in the senescent DKFZ-BT66. Node’s shape depicts what omics layer/analysis the effector was identified from
Paper: Multi-omics dissection of MAPK-driven senescence unveils therapeutic vulnerabilities in KIAA1549::BRAF-fusion pediatric low-grade glioma models. Romain Sigaud, et al. Signal Transduct Target Ther. 2025;10(NA). PMC12185702, F2
Pathway figure: Mapping of the multi-omics MAPK/OIS/SASP axis in pLGG cells
